Hdac2: innate immunity interactions
Curated in InnateDB. Organism: Mus musculus.

Cd27 interacts with Hdac2 (physical association; Cd27 dna). chromatin immunoprecipitation assay, T cell, spleen, PMID 24120360
Complex of 3 interactors (physical association). anti bait coimmunoprecipitation, dendritic cell, bone marrow, PMID 26287468
Complex of 4 interactors (physical association; Sfpi1 dna). anti bait coimmunoprecipitation, bone marrow, PMID 21518930
Hdac2 interacts with Alpl (physical association; Alpl dna). chromatin immunoprecipitation assay, fibroblast, embryonic fibroblast cell line, PMID 22270475
Hdac2 interacts with Apc2 (physical association; Apc2 dna). chromatin immunoprecipitation assays, stem cell, blastocyst, PMID 16940178
Hdac2 interacts with Ass1 (physical association; Ass1 dna). chromatin immunoprecipitation assays, stem cell, blastocyst, PMID 16940178
Hdac2 interacts with Cd4 (physical association; Cd4 dna). chromatin immunoprecipitation assays, thymocyte, PMID 17980631
Hdac2 interacts with Foxp1 (physical association). anti tag coimmunoprecipitation, epithelial cell, embryonic kidney cell line, PMID 20185820
Hdac2 interacts with Foxp4 (physical association). anti tag coimmunoprecipitation, epithelial cell, embryonic kidney cell line, PMID 20185820
Hdac2 interacts with Gja1 (physical association; Gja1 dna). chromatin immunoprecipitation assays, stem cell, blastocyst, PMID 16940178
Hdac2 interacts with Hdac1 (physical association). anti bait coimmunoprecipitation, stem cell, blastocyst, PMID 16940178; affinity chromatography technology, PMID 16109738; anti bait coimmunoprecipitation, PMID 22297846; anti bait coimmunoprecipitation, PMID 20404188; anti bait coimmunoprecipitation, PMID 19424149
Hdac2 interacts with Il6 (physical association; Il6 dna). chromatin immunoprecipitation assay, dendritic cell, bone marrow, PMID 26287468
Hdac2 interacts with Junb (physical association; Junb dna). chromatin immunoprecipitation assays, stem cell, blastocyst, PMID 16940178
Hdac2 interacts with Prdm1 (physical association). anti bait coimmunoprecipitation, T cell, spleen, PMID 24120360
Hdac2 interacts with S1pr1 (physical association; S1pr1 dna). chromatin immunoprecipitation assays, stem cell, blastocyst, PMID 16940178
Il2ra interacts with Hdac2 (physical association; Il2ra dna). chromatin immunoprecipitation assay, T cell, spleen, PMID 24120360
Prss1 interacts with Hdac2 (physical association; Prss1 dna). chromatin immunoprecipitation assays, stem cell, blastocyst, PMID 16940178
Rela interacts with Hdac2 (physical association). coimmunoprecipitation, mesangial cell, renal glomerulus, PMID 12138131
Tet2 interacts with Hdac2 (physical association). affinity chromatography technology, PMID 21490601; coimmunoprecipitation, dendritic cell, bone marrow, PMID 26287468